A compound

Properties:
Formula: C6H6O3
Exact mass: 126.0317
Mol weight: 126.11

Reactions:
this compound + Oxygen <=> gamma-Oxalocrotonate (R03246, EC 1.13.11.35)
Gallate <=> this compound + CO2 (R03247, EC 4.1.1.59)
this compound <=> Phloroglucinol (R04297, EC 5.4.4.9)
this compound + NADP+ + H2O <=> Resorcinol + Oxygen + NADPH + H+ (R05250)

Pathways:
Aminobenzoate degradation (map00627)
Microbial metabolism in diverse environments (map01120)
Catecholamine transferase inhibitors (map07216)

Classification:
Phytochemical compounds > Others > Tannins and galloyl derivatives > Gallotannins

This compound is 1,2,3-Trihydroxybenzene.
KEGG compound C01108
Also called: Pyrogallol; Pyrogallic acid; 1,2,3-Benzenetriol

Cross-references:
CAS: 87-66-1
PubChem: 4340
KNApSAcK: C00002670
PDB-CCD: PYG[PDBj]
NIKKAJI: J3.903I
